MNXR161353: Phospholipid: diacylglycerol acyltransferase (16:1(9Z)/20:5(5Z,8Z,11Z,14Z,17Z)/16:0)

Reaction: 1,2-Diacyl-sn-glycerol(16:1(9Z)/20:5(5Z,8Z,11Z,14Z,17Z)) + Phosphatidylethanolamine(22:6(4Z,7Z,10Z,13Z,16Z,19Z)/16:0) = 1-22:6(4Z,7Z,10Z,13Z,16Z,19Z)-2-lysophosphatidylethanolamine + Triacylglycerol (16:1(9Z)/20:5(5Z,8Z,11Z,14Z,17Z)/16:0)
Not balanced or not checked.
Compounds:
- 1,2-Diacyl-sn-glycerol(16:1(9Z)/20:5(5Z,8Z,11Z,14Z,17Z)) (MNXM1091529; biggM:12dgr1619Z205n3)
- Phosphatidylethanolamine(22:6(4Z,7Z,10Z,13Z,16Z,19Z)/16:0) (MNXM1093912; biggM:pe226n3160)
- 1-22:6(4Z,7Z,10Z,13Z,16Z,19Z)-2-lysophosphatidylethanolamine (MNXM1091658; biggM:1agpe226)
- Triacylglycerol (16:1(9Z)/20:5(5Z,8Z,11Z,14Z,17Z)/16:0) (MNXM1094202; biggM:tag1619Z205n3160)

The same reaction in each source database:
- BiGG PLDAGAT_HDE_EPA_PALM_PE_15_c (Phospholipid: diacylglycerol acyltransferase (16:1(9Z)/20:5(5Z,8Z,11Z,14Z,17Z)/16:0)): 1-22:6(4Z,7Z,10Z,13Z,16Z,19Z)-2-lysophosphatidylethanolamine + Triacylglycerol (16:1(9Z)/20:5(5Z,8Z,11Z,14Z,17Z)/16:0) = 1,2-Diacyl-sn-glycerol(16:1(9Z)/20:5(5Z,8Z,11Z,14Z,17Z)) + Phosphatidylethanolamine(22:6(4Z,7Z,10Z,13Z,16Z,19Z)/16:0)
